FGF signalling pathway alterations in cancer
Dissecting FGF Signalling to Target Cellular Crosstalk in Pancreatic Cancer. Edward P. Carter, et al. Cells. 2021 Apr;10(4):847. PMC8068358, F3

FGF signalling pathway alterations in cancer. The FGF signalling pathway can become altered in a number of methods in cancer to cause sustained cell proliferation and survival: (A) Overexpression of FGF receptors cause ligand independent activation, e.g., FGFR2 in gastric cancer. (B) Receptor translocations can occur also leading to ligand independent activation of signalling, e.g., FGFR N-terminal fusion with transcription factors (green) or C-terminal fusion with TACC (Transforming Acidic Coiled Coil) proteins (gold). (C) Activating mutations (pink) within the FGF receptors cause constitutive activation even in absence of the ligand, e.g., FGFR2 in endometrial cancer. (D) Paracrine or autocrine overexpression of FGF ligands can lead to increased FGF signalling, e.g., FGF1 in ovarian cancer. (E) Sub-cellular translocation of either the full length or a cleaved version of the receptor can occur, for example to the nucleus where it could act as a transcription factor, e.g., FGFR1 in pancreatic or breast cancer [,]. Created with BioRender.com.

Candidate Homo sapiens genes, from OCR of the figure and alias matching: FGF1, FGF7, FGF8, FGF10, FGF11, FGF12, FGF13, FGF14, FGF23, FGF18, FGF20, FGF22, FGF2, FGF3, FGF4, FGF5, FGF6, FGF9, FGF17, FGF16, FGF19, FGF21
